# CCR7-CMKLR1 complex

Organism: Homo sapiens
Source: CORUM
Cell line: HEK-293T cells
Purification: bioluminescence resonance energy transfer
Reference: PMID 23469143

Subunits (2):
- CCR7 (C-C motif chemokine receptor 7): C-C chemokine receptor type 7
- CMKLR1 (chemerin chemokine-like receptor 1): Chemerin-like receptor 1

Functions: G protein-coupled receptor signaling pathway; chemokine-mediated signaling pathway
